Pathway: protoporphyrin-IX biosynthesis
Organism: Methanothermus sociabilis

Class: Porphyrin-containing compound metabolism

Sub-pathway: coproporphyrinogen-III from 5-aminolevulinate
Step 1 of 4: Delta-aminolevulinic acid dehydratase, gene hemB, UniProt Q02250, EC 4.2.1.24
  2 5-aminolevulinate = porphobilinogen + 2 H2O + H(+) [RHEA:24064]
  Cofactors: Zn(2+)
  Function: Catalyzes an early step in the biosynthesis of tetrapyrroles. Binds two molecules of 5-aminolevulinate per subunit, each at a distinct site, and catalyzes their condensation to form porphobilinogen (By similarity).
